Pathway figure: M/E switch pathway in normal and starvation conditions
Paper: Starvation induces FoxO-dependent mitotic-to-endocycle switch pausing during Drosophila oogenesis. Patrick Jouandin, et al. Development. 2014 Aug;141(15):3013-3021. PMC6514422, F7
Possible Homo sapiens genes, matched automatically to the figure's text: FOXO3, CUX1, FOXO6, FOXO1, NOTCH3, NOTCH4, CD82, SCGB1D4, NOTCH1, NOTCH2, FOXO4

Caption: The M/E switch pathway in normal and starvation conditions. The genetic pathway leading to the formation of paused MES egg chambers during starvation and its reversal to normal development upon refeeding. Paused MES maintenance involves the activation of N by Cut, their concomitant activity being established through a specific regulatory loop. The onset of paused MES is dependent on the loss of IIS signaling inducing Cut activation through FoxO. Upon refeeding, cells respond quickly by downregulating FoxO and Cut, thus allowing oogenesis to resume.
